2-phenylindole
Homo sapiens, Comparative Toxicogenomics Database, MeSH C542223

Interactions in context:
- 2-phenylindole binds to and results in increased activity of NR1I2 protein (PMID 20869355)
- 2-phenylindole binds to and results in increased activity of NR1I3 protein alternative form (PMID 20869355)
